A KEGG ortholog group

[Pathways]
* Spliceosome (map03040)

[Functional classification]
* KEGG Orthology (KO) > Brite Hierarchies > Protein families: genetic information processing > Spliceosome
* KEGG Orthology (KO) > Brite Hierarchies > Protein families: genetic information processing > Chaperones and folding catalysts
* Enzymes > 5. Isomerases > 5.2  cis-trans-Isomerases > 5.2.1  cis-trans Isomerases (only sub-subclass identified to date) > 5.2.1.8  peptidylprolyl isomerase
* Spliceosome > Complex B > Other components > Prp19-related factors
* Spliceosome > Complex C > Other components > Prp19-related factors
* Chaperones and folding catalysts > Protein folding catalysts > Peptidyl prolyl isomerase > Cyclophilin

This ortholog is peptidyl-prolyl isomerase E (cyclophilin E).
KEGG ortholog K09564
Symbol: PPIE
EC: 5.2.1.8

[Genes in model organisms]
* Homo sapiens (human): PPIE
* Mus musculus (house mouse): Ppie
* Drosophila melanogaster (fruit fly): cyp33
* Caenorhabditis elegans (nematode): cyn-13
* Rattus norvegicus (rat): Ppie
* Danio rerio (zebrafish): ppie

[Cross-references]
* GO: 0003755 0016018

[References]
* Wang Y et al. Human CyP33 binds specifically to mRNA and binding stimulates PPIase activity of hCyP33. FEBS Lett 582:835-9 (2008) doi:10.1016/j.febslet.2008.01.055
